Piriformospora indica promotes early flowering in Arabidopsis through regulation of the photoperiod and gibberellin pathways
Piriformospora indica promotes early flowering in Arabidopsis through regulation of the photoperiod and gibberellin pathways. Rui Pan, et al. PLoS One. 2017;12(12):e0189791. PMC5736186, F9

Positive and negative regulatory connections are indicated by arrows and lines with T-ends, respectively. Gene name abbreviations are explained in text.

Automatic matches of the figure's words to Homo sapiens gene names (unchecked): CRY2, CRY1, TNFSF14, SCO1
